Candidate Homo sapiens genes, from OCR of the figure and alias matching: DAO, STMN1, MPI, EGFR, EGF, GRB2, SRF, FLNA, JUN, TRAF2, GCK, FAS, DAXX, MAX, CD14, TAB2, TRAF6, BAP1, BDNF, NLK, MAFK

Caption: The MAPK signaling pathway of potential functional genes selected from BMSCs in OVX/OVXT group.
Paper: Analysis of anti-osteoporosis function of chlorogenic acid by gene microarray profiling in ovariectomy rat model. Jun Min, et al. Biosci Rep. 2018 Aug 31;38(4):BSR20180775. PMC6117622, Figure 4
Pathway figure: MAPK signaling pathway
